Text mining of the figure suggests these Homo sapiens genes: MTOR, RHEB, TSC1, TSC2
Text mining of the figure suggests these Mus musculus genes: Mtor, Rheb, Tsc1, Tsc2

Caption: Proposed model in which UA activates mammalian target of rapamycin complex 1 (mTORC1). In several cell models, high UA concentration causes an increase in AKT activity and/or a decrease in AMPK activity causing a potentiation of the regulatory pathway leading to mTORC1 activation. Activated AKT phosphorylates tuberous sclerosis complex 2 (TSC2) leading to the release of the dimer tuberous sclerosis complex 1/2 (TSC1/TSC2) from the mTORC1 complex. Since the dimer is an activator of the GTPase activity of RAS homologous enriched in brain (RHEB), this G-protein binds GTP for long time, thereby activating mTORC1. AKT also directly activates mTORC1 by phosphorylating the mTOR inhibitor proline-rich AKT substrate of 40 kDa (PRAS40), which is then released from the complex. On the contrary, phosphorylation of TSC2 by AMPK increases the concentration of the dimer TSC1/TSC2, thus favoring the GTPase activity of RHEB and therefore inactivating mTORC1. The inhibitory activity of AMPK is also exerted by phosphorylation and consequent release of the mTOR activator regulatory associated protein of mTOR (RAPTOR). Therefore, activation of AKT and inhibition of AMPK cause an increase in mTORC1 activity leading to an increase in the rate of synthesis of proteins, lipids, and nucleotides, while autophagy is inhibited. mTORC1 activation also promotes mitochondria proliferation, producing an increase in intracellular ROS, responsible for an increase in cytokines and chemokines production, leading to inflammation. : activation; : inhibition; : increase; : decrease.
Paper: The Good, the Bad and the New about Uric Acid in Cancer. Simone Allegrini, et al. Cancers (Basel). 2022 Oct;14(19):4959. PMC9561999, F6
Pathway figure: Good, the Bad and the New about Uric Acid in Cancer
